Cell Envelope Biosynthesis in Xanthomonas oryzae
Subsystem of Konduru2020 - Genome-scale metabolic reconstruction and in silico analysis of rice leaf blight pathogen, Xanthomonas oryzae (BioModels MODEL1912100001), a genome-scale metabolic model of Xanthomonas oryzae. It holds 31 reactions and 12 genes.

1. Ethanolamine phosphotransferase, EC 2.7.8.1
   CMP + H+ + 0.02 Phosphatidylethanolamine (ecoli) <=> 0.02 1,2-Diacylglycerol + CDPethanolamine  (cytosol or cell or cytosol)
   Note: from E.coli model

2. Diacylglycerol kinase, EC 2.7.1.107
   0.02 1,2-Diacylglycerol + ATP => ADP + 3 H+ + 0.02 phosphatidate (E.coli)  (cytosol or cell or cytosol)
   Genes: XOO3757

3. Lipopolysaccharide synthesis (Ecoli)
   3 ADP-L-glycero-D-manno-heptose + 2 CDPethanolamine + 3 CMP-3-deoxy-D-manno-octulosonate + KDO(2)-lipid (A) + 2 UDPglucose => 3 ADP + 2 CDP + 3 CMP + 10 H+ + lipopolysaccharide (Ecoli) + 2 UDP  (cytosol or cell or cytosol)
   Note: from E.coli model

4. 3-deoxy -D-manno-octulosonic -acid 8-phosphate synthase, EC 2.5.1.55
   D-Arabinose 5-phosphate + H2O + Phosphoenolpyruvate <=> 3-Deoxy-D-manno-octulosonate 8-phosphate + Phosphate  (cytosol or cell or cytosol)
   Genes: XOO2966

5. UDP-3-O-acetylglucosamine deacetylase, EC 3.5.1.108
   H2O + UDP-3-O-(3-hydroxytetradecanoyl)-N-acetylglucosamine <=> Acetate + UDP-3-O-(3-hydroxytetradecanoyl)-D-glucosamine  (cytosol or cell or cytosol)
   Genes: XOO3821

6. UDP-3-O-(3-hydroxymyristoyl)glucosamine acyltransferase, EC 2.3.1.191
   (R)-3-Hydroxytetradecanoyl-[acyl-carrier protein] + UDP-3-O-(3-hydroxytetradecanoyl)-D-glucosamine <=> acyl carrier protein + H+ + UDP-2,3-bis(3-hydroxytetradecanoyl)glucosamine  (cytosol or cell or cytosol)
   Genes: XOO1967

7. UDP-sugar hydrolase, EC 3.6.1.54
   H2O + UDP-2,3-bis(3-hydroxytetradecanoyl)glucosamine => 2 H+ + 2,3-Bis(3-hydroxytetradecanoyl)-beta-D-glucosaminyl 1-phosphate + UMP  (cytosol or cell or cytosol)
   Genes: XOO3672

8. 3-deoxy-D-manno-octulosonic acid transferase, EC 2.4.99.12
   CMP-3-deoxy-D-manno-octulosonate + 2,3,2'3'-Tetrakis(beta-hydroxymyristoyl)-D-glucosaminyl-1,6-beta-D-glucosamine 1,4'-bisphosphate <=> CMP + H+ + KDO-lipid IV(A)  (cytosol or cell or cytosol)
   Genes: XOO0926

9. 3-deoxy-D-manno-octulosonic acid transferase, EC 2.4.99.13
   CMP-3-deoxy-D-manno-octulosonate + KDO-lipid IV(A) <=> CMP + H+ + KDO(2)-lipid IV(A)  (cytosol or cell or cytosol)
   Genes: XOO0926

10. Endotoxin Synthesis (lauroyl transferase), EC 2.3.1.241
   Dodecanoyl-ACP (n-C12:0ACP) + KDO(2)-lipid IV(A) => acyl carrier protein + KDO(2)-lipid IV(A) with laurate  (cytosol or cell or cytosol)
   Note: from E.coli model

11. Endotoxin Synthesis (myristoyl transferase), EC 2.3.1.243
   KDO(2)-lipid IV(A) with laurate + Myristoyl-ACP (n-C14:0ACP) => acyl carrier protein + KDO(2)-lipid (A)  (cytosol or cell or cytosol)
   Note: from E.coli model

12. Sedoheptulose 7-phosphate isomerase, EC 5.3.1.28
   Sedoheptulose 7-phosphate => D-Glycero-D-manno-heptose 7-phosphate  (cytosol or cell or cytosol)
   Note: from E.coli model

13. D-glycero-D-manno-heptose 7-phosphate kinase, EC 2.7.1.167
   ATP + D-Glycero-D-manno-heptose 7-phosphate => ADP + D-Glycero-D-manno-heptose 1,7-bisphosphate + H+  (cytosol or cell or cytosol)
   Note: from E.coli model

14. D-glycero-D-manno-heptose 1,7-bisphosphate phosphatase, EC 3.1.3.83
   D-Glycero-D-manno-heptose 1,7-bisphosphate + H2O => D-Glycero-D-manno-heptose 1-phosphate + Phosphate  (cytosol or cell or cytosol)
   Note: from E.coli model

15. D-glycero-D-manno-hepose 1-phosphate adenyltransferase, EC 2.7.7.70
   ATP + D-Glycero-D-manno-heptose 1-phosphate + H+ => ADP-D-glycero-D-manno-heptose + Diphosphate  (cytosol or cell or cytosol)
   Note: from E.coli model

16. ADP-D-glycero-D-manno-heptose epimerase, EC 5.1.3.20
   ADP-D-glycero-D-manno-heptose => ADP-L-glycero-D-manno-heptose  (cytosol or cell or cytosol)

17. Peptidoglycan subunit synthesis
   Undecaprenyl-diphospho-N-acetylmuramoyl-(N-acetylglucosamine)-L-ala-D-glu-meso-2,6-diaminopimeloyl-D-ala-D-ala => 3 H+ + Peptidoglycan subunit of Escherichia coli + Undecaprenyl diphosphate  (cytosol or cell or cytosol)
   Note: from E.coli model

18. Cardiolipin Synthase (E.coli), EC 2.7.8.-
   0.04 Phosphatidylglycerol (Ecoli) <=> 0.02 Cardiolipin (Ecoli) + Glycerol  (cytosol or cell or cytosol)
   Genes: XOO0014

19. Glycerophosphodiester phosphodiesterase (Glycerophosphoinositol), EC 3.1.4.46
   sn-Glycero-3-phospho-1-inositol + H2O => Glycerol 3-phosphate + myo-Inositol  (cytosol or cell or cytosol)
   Genes: XOO0902 or XOO1018 or XOO4628

20. Phosphatidic acid synthase (Ecoli)
   Glycerol 3-phosphate + 0.14 cis-hexadec-9-enoyl-[acyl-carrier protein] (n-C16:1) + 0.04 Myristoyl-ACP (n-C14:0ACP) + cis-octadec-11-enoyl-[acyl-carrier protein] (n-C18:1) + 0.72 Palmitoyl-ACP (n-C16:0ACP) + 0.1 cis-tetradec-7-enoyl-[acyl-carrier protein] (n-C14:1) => 2 acyl carrier protein + 2 H+ + 0.02 phosphatidate (E.coli)  (cytosol or cell or cytosol)

21. Phospholipase A (phosphatidylcholine), EC 3.1.1.4
   H2O + 0.02 Phosphatidylcholine (E.coli) => 0.02 acyl-glycerophosphocholine + H+ + 0.36 Hexadecanoate (n-C16:0) + 0.07 Hexadecenoate (n-C16:1) + 0.5 octadecenoate (n-C18:1) + 0.02 tetradecanoate (n-C14:0) + 0.05 tetradecenoate (n-C14:1)  (cytosol or cell or cytosol)
   Genes: XOO2334

22. Lysophospholipase L (acyl-glycerophosphocholine), EC 3.1.1.5
   0.02 acyl-glycerophosphocholine + H2O => sn-Glycero-3-phosphocholine + H+ + 0.36 Hexadecanoate (n-C16:0) + 0.07 Hexadecenoate (n-C16:1) + 0.5 octadecenoate (n-C18:1) + 0.02 tetradecanoate (n-C14:0) + 0.05 tetradecenoate (n-C14:1)  (cytosol or cell or cytosol)
   Genes: XOO3764

23. Lysophospholipase L (acyl transfer to phosphatidylglycerol)
   0.02 acyl-glycerophosphocholine + 0.02 Phosphatidylglycerol (Ecoli) => 0.02 acyl phosphatidylglycerol (E.coli) + sn-Glycero-3-phosphocholine  (cytosol or cell or cytosol)
   Note: from E.coli model

24. Phospholipase A (phosphatidylglycerol), EC 3.1.1.4
   H2O + 0.02 Phosphatidylglycerol (Ecoli) => 0.02 acyl-glycerophosphoglycerol (E.coli) + H+ + 0.36 Hexadecanoate (n-C16:0) + 0.07 Hexadecenoate (n-C16:1) + 0.5 octadecenoate (n-C18:1) + 0.02 tetradecanoate (n-C14:0) + 0.05 tetradecenoate (n-C14:1)  (cytosol or cell or cytosol)
   Genes: XOO2334

25. Lysophospholipase L (acyl-glycerophosphoglycerol), EC 3.1.1.5
   0.02 acyl-glycerophosphoglycerol (E.coli) + H2O => Glycerophosphoglycerol + 0.36 Hexadecanoate (n-C16:0) + 0.07 Hexadecenoate (n-C16:1) + 0.5 octadecenoate (n-C18:1) + 0.02 tetradecanoate (n-C14:0) + 0.05 tetradecenoate (n-C14:1)  (cytosol or cell or cytosol)
   Genes: XOO3764

26. Glycerophosphodiester phosphodiesterase (Glycerophosphoglycerol), EC 3.1.4.46
   Glycerophosphoglycerol + H2O => Glycerol 3-phosphate + Glycerol + H+  (cytosol or cell or cytosol)
   Genes: XOO0902 or XOO1018 or XOO4628

27. Lysophospholipase L (acyl transfer to phosphatidylglycerol)
   0.02 acyl-glycerophosphoglycerol (E.coli) + H+ + 0.02 Phosphatidylglycerol (Ecoli) => 0.02 acyl phosphatidylglycerol (E.coli) + Glycerophosphoglycerol  (cytosol or cell or cytosol)
   Note: from E.coli model

28. Phosphlipase A (phosphatidylethanolamine), EC 3.1.1.4
   H2O + 0.02 Phosphatidylethanolamine (ecoli) => 0.02 acyl-glycerophosphoethanolamine (E.coli) + H+ + 0.36 Hexadecanoate (n-C16:0) + 0.07 Hexadecenoate (n-C16:1) + 0.5 octadecenoate (n-C18:1) + 0.02 tetradecanoate (n-C14:0) + 0.05 tetradecenoate (n-C14:1)  (cytosol or cell or cytosol)
   Genes: XOO2334

29. Lysophospholipase L (acyl-glycerophosphoethanolamine), EC 3.1.1.5
   0.02 acyl-glycerophosphoethanolamine (E.coli) + H2O => sn-Glycero-3-phosphoethanolamine + H+ + 0.36 Hexadecanoate (n-C16:0) + 0.07 Hexadecenoate (n-C16:1) + 0.5 octadecenoate (n-C18:1) + 0.02 tetradecanoate (n-C14:0) + 0.05 tetradecenoate (n-C14:1)  (cytosol or cell or cytosol)
   Genes: XOO3764

30. Glycerophosphodiester phosphodiesterase (Glycerophosphoethanolamine), EC 3.1.4.46
   sn-Glycero-3-phosphoethanolamine + H2O => Ethanolamine + Glycerol 3-phosphate + H+  (cytosol or cell or cytosol)
   Genes: XOO0902 or XOO1018 or XOO4628

31. Lysophospholipase L (acyl transfer to phosphatidylglycerol)
   0.02 acyl-glycerophosphoethanolamine (E.coli) + 0.02 Phosphatidylglycerol (Ecoli) => 0.02 acyl phosphatidylglycerol (E.coli) + sn-Glycero-3-phosphoethanolamine  (cytosol or cell or cytosol)
   Note: from E.coli model

Genes: XOO0902, XOO1018, XOO4628, XOO3757, XOO2966, XOO3672, XOO1967, XOO3821, XOO0926, XOO0014, XOO2334, XOO3764